5-aminopentanamidase
EC 3.5.1.30
Class: Hydrolases > Acting on carbon-nitrogen bonds, other than peptide bonds > In linear amides
Systematic name: 5-aminopentanamide amidohydrolase
Also called: 5-aminovaleramidase; 5-aminonorvaleramidase

[Reaction]
* 5-aminopentanamide + H2O = 5-aminopentanoate + NH3

[Reactions in KEGG]
* Amide + H2O <=> Carboxylate + Ammonia (R06134)
* 5-Aminopentanamide + H2O <=> 5-Aminopentanoate + Ammonia (R02273)

[Substrates]
* 5-aminopentanamide; H2O

[Products]
* 5-aminopentanoate; NH3

[Pathways]
* Lysine degradation (map00310)
* Metabolic pathways (map01100)
* Microbial metabolism in diverse environments (map01120)

[Comment]
* The enzyme from Pseudomonas putida also acts on 4-aminobutanamide and, more slowly, on 6-aminohexanamide.

[Orthologs]
* 5-aminopentanamidase (davA, K01506)

[History]
* EC 3.5.1.30 created 1972, modified 1976

[References]
* Reitz MS and Rodwell VW. Delta-aminovaleramidase of Pseudomonas putida. J Biol Chem 245:3091-6 (1970) PMID:5432799
* Takeda H et al. Studies on monooxygenases. I. General properties of crystalline L-lysine monooxygenase. J Biol Chem 244:2935-41 (1969) PMID:5772467
